Organism: Mus musculus
Source: CORUM 5.0

Subunits:
1. Ppp6c
2. Ppp6r1
3. Ppp6r3

Complex: Ppp6c-Ppp6r1-Ppp6r3 complex